Kash5 (MGI:MGI:2687329)
GO-CAM causal activity model. Organism: Mus musculus.

Annotated activities:
- Kash5 has dynein complex binding [PMID 24062341]
- Kash5 has identical protein binding [PMID 24062341]
- Kash5 acts causally upstream of or within meiotic telomere clustering [PMID 24062341]
- Kash5 acts causally upstream of or within oogenesis [PMID 24062341]
- Kash5 acts causally upstream of or within homologous chromosome pairing at meiosis (occurs in spermatocyte) [PMID 24062341]
- Kash5 acts causally upstream of or within double-strand break repair via homologous recombination (occurs in spermatocyte) [PMID 24062341]
- Kash5 acts causally upstream of or within chromosome localization to nuclear envelope involved in homologous chromosome segregation (occurs in spermatocyte) [PMID 24062341]
- Kash5 acts causally upstream of or within spermatogenesis [PMID 24062341]
Other statements:
- Kash5 (located in lateral element) [PMID 24062341]
- Kash5 (located in nuclear outer membrane (part of spermatocyte)) [PMID 24062341]